Captopril and hydrochlorothiazide
KEGG drug D10276
Also called: Capozide (TN)

[Properties]
  Component: Captopril, Hydrochlorothiazide

[Efficacy]
  Antihypertensive

[Diseases]
  Hypertension

[Class]
  Cardiovascular agent
  DG01925  Renin-angiotensin system inhibitor
  DG03231  Antihypertensive

[Classification]
  Anatomical Therapeutic Chemical (ATC) classification > C CARDIOVASCULAR SYSTEM > C09 AGENTS ACTING ON THE RENIN-ANGIOTENSIN SYSTEM > C09B ACE INHIBITORS, COMBINATIONS > C09BA ACE inhibitors and diuretics > C09BA01 Captopril and diuretics
  USP drug classification > Cardiovascular Agents > Cardiovascular Agents, Combinations > Captopril/ Hydrochlorothiazide
  Drug groups > Cardiovascular agent > DG01925  Renin-angiotensin system inhibitor
  Drug groups > Cardiovascular agent > DG03231  Antihypertensive
  Drug classes > Cardiovascular agent > DG03231  Antihypertensive

[Comment]
  ATC code: C09BA01
  Product: D10276<US>

[Cross-references]
  PubChem: 163312307
